Relations of Homo sapiens PSAP in Comparative Toxicogenomics Database, through Pathway Commons
Gene-to-gene relations here were derived automatically, often by joining two papers through a shared chemical. They need not mean that one gene acts on the other.

PSAP has its expression controlled by FGF2 [PMID 37664457]; NAT10 [PMID 35877022].
PSAP has its state changed by FLOT1 [PMID 22669515, 25895662]; FLOT2 [PMID 22669515, 25895662]; OGA.
PSAP is affected by 1-chloro-2,4-dinitrobenzene; 17beta-estradiol [PMID 16202921, 32622090]; 2,4,6-tribromophenol [PMID 31675489]; 2,4-dibromophenyl 2,4,6-tribromophenyl ether [PMID 31675489]; 3,3',5,5'-tetrabromobisphenol A [PMID 31675489]; Selenium [PMID 19244175]; Vitamin E [PMID 19244175]; Yessotoxin [PMID 30679557]; aflatoxin B1 [PMID 30157460]; all-trans-retinoic acid [PMID 12875902, 33167477]; arsenite(3-) [PMID 23974009]; benzo[a]pyrene [PMID 27901495]; bisphenol A [PMID 21786754, 30903817, 31675489, 33376534, 37567409]; bortezomib [PMID 20977926]; calcitriol [PMID 12875902]; chloropicrin [PMID 26352163]; cisplatin [PMID 21858171]; cobalt dichloride [PMID 19376846]; copper(II) sulfate [PMID 19549813]; cyclosporin A [PMID 20106945]; decabromodiphenyl ether [PMID 31675489]; diuron [PMID 35967413]; doxorubicin [PMID 29803840]; enzyme inhibitor [PMID 23301498]; ethyl methanesulfonate [PMID 23649840].
PSAP is affected by formaldehyde [PMID 23649840]; glycidyl methacrylate [PMID 36641056]; ivermectin [PMID 32959892]; methyl methanesulfonate [PMID 23649840]; oxaliplatin [PMID 17762391]; paclitaxel [PMID 15000894]; paracetamol [PMID 17093179, 25704631, 33387578]; perfluorooctanoic acid [PMID 26879310]; piroxicam [PMID 21858171]; silicon dioxide [PMID 25895662]; titanium dioxide [PMID 23825117]; torkinib [PMID 30679557]; urethane [PMID 28818685]; valproic acid [PMID 23179753, 25979313, 27188386, 29154799].